Curated chemical-gene interactions, Comparative Toxicogenomics Database (part 1 of 2)
Organism: Rattus norvegicus

The compound results in decreased expression of mRNA:
- Abca1, Acot1, Adam15, Adamts1, Adamts9, Adh1c, Ajuba, Akr1c14, Angpt2, Anxa3, Aoc3, Apoc1, Asns, Ccdc80, Ccl2, Ccn2, Cd24, Cdc25b, Cfb, Cflar, Cited1, Cldn1, Cldn11, Col12a1, Col13a1, Col1a1, Col1a2, Col3a1, Col5a3, Comp, Cpe, Cryab, Ctsc, Ctss, Cxadr, Cxcr4, Ddr1, Ddr2, Dpep1, Dusp1, Edn2, Ednra, Efna1, Eln, Eno2, F3, Fgfr2, Flt1, Fos, Fstl3, Ghr, Grb10, Hmox1, Hpgd, Hpgds, Icam1, Igf1, Insig2, Itgal, Itgbl1, Kcnma1, Lama5, Ldlrap1, Lepr, Lgals3, Lox, Lpl, Lyve1, Mcam, Mef2c, Meis1, Mgll, Mylip, Myo1e, Ncoa3, Nepn, Notch4, Olah, Pam, Pamr1, Pc, Podxl, Pdgfra, Pdgfrb, Pf4, Pitrm1, Pkp2, Plat, Plb1, Plcl1, Pparg, Ptgs1, Pxdn, Rhob, Rps6ka5, Senp5, Serinc5, Serpine1, Serpine2, Serpinf1, Slit2, Sox17, Spon1, Srpx2, Svep1, Tcf21, Testin, Tgfb2, Tnc, Tspan5, Tspo, Vcam1, Vcl, Vegfa, Vldlr (PMID 25972201)
- Areg, Egf, Egfr, Hbegf, Tgfa (PMID 18591650)
- Runx2 (PMID 20197312)
- Rxfp1 (PMID 20686183)

The compound results in increased expression of mRNA:
- Cyp2b1, Cyp2b2, Cyp3a23-3a1 (PMID 16125621)
- Ptger2, Ptger4 (PMID 19801535)
- Esr1 (PMID 20686183)
- Gsta2 (PMID 11502894)
- Prl (PMID 18832805)
- Sod2 (PMID 9038369)

The compound results in increased expression of protein:
- Ptger2, Ptger4 (PMID 19801535)
- Itga2 (PMID 20959644)
- Prl (PMID 18832805)

The compound affects the expression of mRNA:
- Esr2, Vegfa (PMID 20686183)

The compound results in increased phosphorylation of protein:
- Mapk1, Mapk3 (PMID 20959644)

The compound results in increased secretion of protein:
- Lhb (PMID 19215433)

The compound results in decreased activity of protein:
- Nr3c1 (PMID 32791177)

The compound results in decreased expression of protein:
- Rxfp1 (PMID 20686183)

Interactions in context:
- the compound inhibits the reaction [Corticosterone results in decreased expression of ACAN mRNA] (PMID 32663519)
- the compound inhibits the reaction [Corticosterone results in increased expression of ACE mRNA] (PMID 30423288)
- the compound inhibits the reaction [Dexamethasone results in increased expression of ACE mRNA] (PMID 15932931, 32494933)
- the compound inhibits the reaction [Dexamethasone results in increased expression of ADRB2 mRNA] (PMID 9074950)
- the compound inhibits the reaction [Corticosterone results in increased expression of AGTR1A mRNA] (PMID 30423288)
- the compound inhibits the reaction [Corticosterone results in decreased expression of AGTR2 mRNA] (PMID 37972751)
- the compound inhibits the reaction [Corticosterone results in decreased expression of AGTR2 protein] (PMID 37972751)
- the compound inhibits the reaction [Corticosterone results in increased expression of AGTR2 mRNA] (PMID 30423288)
- the compound inhibits the reaction [Dexamethasone results in decreased expression of AGTR2 mRNA] (PMID 30359671, 32791177)
- the compound inhibits the reaction [Dexamethasone promotes the reaction [Tetrachlorodibenzodioxin results in increased expression of AHR mRNA]] (PMID 17690134)
- the compound inhibits the reaction [Dexamethasone results in decreased phosphorylation of AKT1 protein] (PMID 15187100)
- the compound inhibits the reaction [Progesterone results in increased phosphorylation of AKT1 protein] (PMID 28324061)
- the compound inhibits the reaction [Promegestone results in increased phosphorylation of AKT1 protein] (PMID 16020483)
- the compound inhibits the reaction [Hydrocortisone results in increased expression of ARG1 mRNA] (PMID 26647222)
- the compound inhibits the reaction [Dexamethasone results in decreased expression of AVP mRNA] (PMID 32445661)
- the compound inhibits the reaction [ginsenoside Rg1 inhibits the reaction [Rotenone results in increased phosphorylation of BAD protein]] (PMID 17123556)
- the compound affects the reaction [Dexamethasone inhibits the reaction [Camptothecin results in decreased expression of BCL2L1 protein alternative form]] (PMID 19339209)
- the compound inhibits the reaction [Corticosterone results in increased expression of BCL2L1 protein] (PMID 15755911)
- the compound inhibits the reaction [Dexamethasone results in increased expression of BCL2L1 protein] (PMID 17635642)
- the compound inhibits the reaction [Progesterone results in increased expression of BCL2L1 protein] (PMID 20726854)
- the compound promotes the reaction [Tretinoin results in increased expression of BCL2L1 mRNA] (PMID 26915917)
- the compound inhibits the reaction [Dexamethasone inhibits the reaction [Arsanilic Acid results in decreased expression of BDNF mRNA]] (PMID 30628712)
- the compound inhibits the reaction [Dexamethasone inhibits the reaction [Arsanilic Acid results in decreased expression of BDNF protein]] (PMID 30628712)
- the compound inhibits the reaction [Dexamethasone results in decreased acetylation of BDNF exon] (PMID 31518422)
- the compound inhibits the reaction [Dexamethasone results in decreased expression of BDNF mRNA] (PMID 31518422)
- the compound inhibits the reaction [Medroxyprogesterone Acetate inhibits the reaction [Ethinyl Estradiol results in increased expression of C3 mRNA]] (PMID 11566438, 16806946)
- the compound inhibits the reaction [Triclosan results in increased expression of C3 mRNA] (PMID 22062131)
- the compound promotes the reaction [Ethinyl Estradiol results in increased expression of C3 mRNA] (PMID 11566438)
- the compound inhibits the reaction [Corticosterone inhibits the reaction [Doxorubicin results in increased activity of CASP3 protein]] (PMID 15755911, 26915917)
- the compound inhibits the reaction [Dexamethasone inhibits the reaction [Arsanilic Acid results in increased cleavage of CASP3 protein]] (PMID 30628712)
- the compound inhibits the reaction [Dexamethasone inhibits the reaction [Arsanilic Acid results in increased expression of CASP3 mRNA]] (PMID 30628712)
- the compound inhibits the reaction [Progesterone inhibits the reaction [Doxorubicin results in increased activity of CASP3 protein]] (PMID 20726854, 26915917)
- [the compound co-treated with Paraquat] results in decreased activity of CAT protein (PMID 24812154)
- NFE2L2 protein inhibits the reaction [[the compound co-treated with Paraquat] results in decreased activity of CAT protein] (PMID 24812154)
- [the compound binds to and results in decreased activity of PGR protein] which results in increased expression of CCL2 mRNA (PMID 18606702)
- [the compound binds to and results in decreased activity of PGR protein] which results in increased expression of CCL2 protein (PMID 18606702)
- the compound promotes the reaction [CEBPB protein binds to NR3C1 protein] (PMID 18650268)
- the compound inhibits the reaction [Corticosterone results in decreased expression of COL2A1 mRNA] (PMID 32663519)
- the compound inhibits the reaction [CORT protein results in increased expression of TNFRSF11B mRNA] (PMID 27338645)
- the compound inhibits the reaction [Ethanol results in increased expression of CRH mRNA] (PMID 22039522)
- [[Aldosterone co-treated with the compound] results in increased abundance of Mineralocorticoids] which results in increased activity of CS protein (PMID 1328298)
- the compound inhibits the reaction [Dexamethasone promotes the reaction [benz(a)anthracene results in increased activity of CYP1A1 protein]] (PMID 7587946)
- the compound inhibits the reaction [Dexamethasone promotes the reaction [Tetrachlorodibenzodioxin results in increased activity of CYP1A1 protein]] (PMID 17690134)
- the compound inhibits the reaction [Dexamethasone promotes the reaction [Tetrachlorodibenzodioxin results in increased expression of CYP1A1 mRNA]] (PMID 17690134)
- the compound inhibits the reaction [Dexamethasone promotes the reaction [Tetrachlorodibenzodioxin results in increased expression of CYP1A2 mRNA]] (PMID 17690134)
- the compound inhibits the reaction [Dexamethasone inhibits the reaction [Tetrachlorodibenzodioxin results in increased expression of CYP1B1 mRNA]] (PMID 9804617)
- the compound inhibits the reaction [Dexamethasone promotes the reaction [Tetrachlorodibenzodioxin results in increased expression of CYP1B1 mRNA]] (PMID 17690134)
- the compound inhibits the reaction [Dexamethasone results in increased expression of DDIT4 mRNA] (PMID 20032058)
- the compound inhibits the reaction [Glucocorticoids promotes the reaction [Lipopolysaccharides results in increased activity of DIO2 protein]] (PMID 21068073)
- the compound inhibits the reaction [Glucocorticoids promotes the reaction [Lipopolysaccharides results in increased expression of DIO2 mRNA]] (PMID 21068073)
- the compound inhibits the reaction [Glucocorticoids results in increased activity of DIO2 protein] (PMID 21068073)
- the compound inhibits the reaction [Glucocorticoids results in increased expression of DIO2 mRNA] (PMID 21068073)
- the compound inhibits the reaction [Corticosterone results in increased expression of DNMT3A mRNA] (PMID 37972751)
- the compound inhibits the reaction [Dexamethasone results in increased expression of EP300 mRNA] (PMID 32494933)
- the compound inhibits the reaction [Dexamethasone results in increased expression of ERBB4 protein] (PMID 34189720)
- the compound inhibits the reaction [Dexamethasone results in increased expression of F2R mRNA] (PMID 11733402)
- the compound inhibits the reaction [etonogestrel results in increased expression of F2R mRNA] (PMID 11733402)
- the compound inhibits the reaction [Medroxyprogesterone Acetate results in increased expression of F2R mRNA] (PMID 11733402)
- the compound inhibits the reaction [Dexamethasone promotes the reaction [Tetrachlorodibenzodioxin results in increased expression of FOXQ1 mRNA]] (PMID 17690134)
- the compound promotes the reaction [[Tetrachlorodibenzodioxin co-treated with Gonadotropins, Equine] results in increased expression of FSHB protein] (PMID 12606454)
- the compound inhibits the reaction [Dexamethasone results in increased expression of GAD1 mRNA] (PMID 32445661)
- the compound inhibits the reaction [Dexamethasone results in decreased expression of GDNF mRNA] (PMID 30359671)
- the compound inhibits the reaction [Dexamethasone promotes the reaction [Tetrachlorodibenzodioxin results in increased expression of GSTA2 mRNA]] (PMID 17690134)
- the compound inhibits the reaction [Dexamethasone results in decreased expression of HDAC2 protein] (PMID 31518422)
- the compound inhibits the reaction [Dexamethasone results in increased expression of HDAC2 mRNA] (PMID 31518422, 32791177)
- the compound inhibits the reaction [Dexamethasone results in increased expression of HDAC2 protein] (PMID 31518422)
- the compound inhibits the reaction [Corticosterone results in increased expression of HDAC7 mRNA] (PMID 31306741)
- the compound inhibits the reaction [Corticosterone results in increased expression of HDAC7 protein] (PMID 31306741)
- [the compound co-treated with Paraquat] results in increased expression of HMOX1 mRNA (PMID 24812154)
- NFE2L2 protein promotes the reaction [[the compound co-treated with Paraquat] results in increased expression of HMOX1 mRNA] (PMID 24812154)
- [the compound binds to and results in decreased activity of NR3C1 protein] inhibits the reaction [HSD11B1 protein results in decreased activity of NFE2L2 protein] (PMID 22606287)
- [the compound co-treated with Paraquat] results in increased expression of IL1B protein (PMID 24812154)
- the compound inhibits the reaction [Dexamethasone inhibits the reaction [IL1B protein results in increased activity of MMP9 protein]] (PMID 15963473)
- the compound inhibits the reaction [Dexamethasone inhibits the reaction [IL1B protein results in increased expression of MMP9 mRNA]] (PMID 15963473)
- the compound inhibits the reaction [Dexamethasone inhibits the reaction [IL1B protein results in increased expression of PLAT mRNA]] (PMID 15963473)
- the compound inhibits the reaction [[Oxygen deficiency co-treated with Blood Glucose deficiency] results in increased expression of IL1B protein] (PMID 30229846)
- the compound promotes the reaction [IL1B protein results in increased expression of SERPINE1 protein] (PMID 15963473)
- NFE2L2 protein inhibits the reaction [[the compound co-treated with Paraquat] results in increased expression of IL1B protein] (PMID 24812154)
- [the compound co-treated with Paraquat] results in increased expression of IL6 protein (PMID 24812154)
- the compound inhibits the reaction [[Oxygen deficiency co-treated with Blood Glucose deficiency] results in increased expression of IL6 protein] (PMID 30229846)
- NFE2L2 protein inhibits the reaction [[the compound co-treated with Paraquat] results in increased expression of IL6 protein] (PMID 24812154)
- the compound inhibits the reaction [Progesterone results in decreased expression of ITGA2 protein] (PMID 20959644)
- U 0126 inhibits the reaction [the compound results in increased expression of ITGA2 protein] (PMID 20959644)
- the compound inhibits the reaction [Corticosterone results in decreased expression of KLF4 mRNA] (PMID 31306741)
- the compound inhibits the reaction [Corticosterone results in decreased expression of KLF4 protein] (PMID 31306741)
- the compound promotes the reaction [[Tetrachlorodibenzodioxin co-treated with Gonadotropins, Equine] results in increased expression of LHB protein] (PMID 12606454)
- the compound inhibits the reaction [Promegestone results in increased phosphorylation of MAPK1 protein] (PMID 16020483)
- U 0126 inhibits the reaction [the compound results in increased phosphorylation of MAPK1 protein] (PMID 20959644)
- the compound inhibits the reaction [Promegestone results in increased phosphorylation of MAPK3 protein] (PMID 16020483)
- U 0126 inhibits the reaction [the compound results in increased phosphorylation of MAPK3 protein] (PMID 20959644)
- the compound inhibits the reaction [Dexamethasone results in increased expression of MIR134 mRNA] (PMID 33619658)
- the compound inhibits the reaction [Dexamethasone inhibits the reaction [Hydrogen Sulfide results in increased expression of MMP2 mRNA]] (PMID 24722316)
- the compound inhibits the reaction [Dexamethasone inhibits the reaction [Hydrogen Sulfide results in increased expression of MMP2 protein]] (PMID 24722316)
- the compound inhibits the reaction [[Oxygen deficiency co-treated with Blood Glucose deficiency] results in increased expression of MMP2 protein] (PMID 30229846)
- the compound inhibits the reaction [Dexamethasone inhibits the reaction [Hydrogen Sulfide results in increased expression of MMP9 mRNA]] (PMID 24722316)
- the compound inhibits the reaction [Dexamethasone inhibits the reaction [Hydrogen Sulfide results in increased expression of MMP9 protein]] (PMID 24722316)
- the compound inhibits the reaction [[Oxygen deficiency co-treated with Blood Glucose deficiency] results in increased expression of MMP9 protein] (PMID 30229846)
- the compound inhibits the reaction [Dexamethasone results in increased expression of MSTN mRNA] (PMID 12721153)
- the compound inhibits the reaction [Dexamethasone results in increased expression of MSTN protein] (PMID 12721153)
- the compound inhibits the reaction [Ozone results in increased expression of NAGLU protein] (PMID 29247675)
- [the compound co-treated with Paraquat] results in increased expression of NFE2L2 mRNA (PMID 24812154)
- NFE2L2 protein inhibits the reaction [[the compound co-treated with Paraquat] results in increased expression of RELA protein] (PMID 24812154)
- NFE2L2 protein inhibits the reaction [[the compound co-treated with Paraquat] results in increased expression of TNF protein] (PMID 24812154)
- NFE2L2 protein promotes the reaction [[the compound co-treated with Paraquat] results in increased expression of NQO1 mRNA] (PMID 24812154)
- the compound inhibits the reaction [Lipopolysaccharides results in increased expression of NOS2 mRNA] (PMID 10231168)
- the compound inhibits the reaction [Corticosterone results in decreased expression of NPHS1 mRNA] (PMID 31306741)
- the compound inhibits the reaction [Corticosterone results in decreased expression of NPHS1 protein] (PMID 31306741)
- the compound inhibits the reaction [Dexamethasone results in decreased expression of NPHS1 mRNA] (PMID 30359671)
- the compound inhibits the reaction [Dexamethasone results in decreased expression of NPHS2 mRNA] (PMID 30359671)
- the compound inhibits the reaction [Tetradecanoylphorbol Acetate results in increased expression of NPPA mRNA] (PMID 16533503)
- [the compound co-treated with Paraquat] results in increased expression of NQO1 mRNA (PMID 24812154)
- the compound inhibits the reaction [Dexamethasone inhibits the reaction [benz(a)anthracene results in increased activity of NQO1 protein]] (PMID 7587946)
- the compound inhibits the reaction [Dexamethasone promotes the reaction [Tetrachlorodibenzodioxin results in increased expression of NQO1 mRNA]] (PMID 17690134)

Compound: Mifepristone (MeSH D015735)
